Receptor: Lrp1
Organism: Mus musculus
Protein name: Prolow-density lipoprotein receptor-related protein 1

Ligands in cell-cell communication lists:
1. Mdk (Midkine): listed by Baccin 2020, Cain 2020, CellChatDB v2, CellTalkDB, ConnectomeDB2025, LIANA mouse consensus, NicheNet v1, Skelly 2018, Yuzwa 2016; MK signalling; secreted signaling; inferred from the human pair; predicted; GrowthFactor; secreted ligand; curators' verdict: correct; PMID 28356350, 10772929
2. Pdgfb (Platelet-derived growth factor subunit B): listed by Baccin 2020, Cain 2020, CellTalkDB, ConnectomeDB2025, LIANA mouse consensus, NicheNet v1, Skelly 2018, Yuzwa 2016; inferred from the human pair; predicted; GrowthFactor; secreted ligand; curators' verdict: incorrect; PMID 12690199, 11854294
3. Apoe (Apolipoprotein E): listed by Baccin 2020, Cain 2020, CellTalkDB, ConnectomeDB2025, LIANA mouse consensus, NicheNet v1, Skelly 2018; predicted; secreted ligand; curators' verdict: correct; PMID 22393530, 30741718, 22674573, 22622580, 2779654, 31677479, 11421580
4. App (Amyloid-beta precursor protein): listed by Baccin 2020, Cain 2020, CellTalkDB, ConnectomeDB2025, LIANA mouse consensus, NicheNet v1, Skelly 2018; inferred from the human pair; predicted; membrane ligand; curators' verdict: incorrect; PMID 28496400, 31004319, 28275161, 12212791, 7543026
5. C3 (Complement C3): listed by Baccin 2020, Cain 2020, CellTalkDB, ConnectomeDB2025, LIANA mouse consensus, NicheNet v1, Skelly 2018; inferred from the human pair; secreted ligand; curators' verdict: irrelevant; PMID 10608878
6. Calr (Calreticulin): listed by Baccin 2020, Cain 2020, CellTalkDB, ConnectomeDB2025, LIANA mouse consensus, NicheNet v1, Skelly 2018; predicted; ecm ligand; curators' verdict: incorrect; PMID 22045000, 22234309, 16239148, 14980518, 12821648
7. F8 (Coagulation factor VIII): listed by Baccin 2020, Cain 2020, CellTalkDB, ConnectomeDB2025, LIANA mouse consensus, NicheNet v1, Skelly 2018; inferred from the human pair; secreted ligand; curators' verdict: irrelevant; PMID 11560943, 27794518, 12522143
8. F9 (Coagulation factor IX): listed by Baccin 2020, Cain 2020, CellTalkDB, ConnectomeDB2025, LIANA mouse consensus, NicheNet v1, Skelly 2018; inferred from the human pair; secreted ligand; curators' verdict: not expressed; PMID 11560943, 12522212
9. Mmp13 (Collagenase 3): listed by Baccin 2020, Cain 2020, CellTalkDB, ConnectomeDB2025, LIANA mouse consensus, NicheNet v1, Skelly 2018; inferred from the human pair; ecm ligand; curators' verdict: correct; PMID 10514495, 32694578, 10514490
10. Mmp9 (Matrix metalloproteinase-9): listed by Baccin 2020, Cain 2020, CellTalkDB, ConnectomeDB2025, LIANA mouse consensus, NicheNet v1, Skelly 2018; ecm ligand; curators' verdict: correct; PMID 25879213, 26781079, 18987193, 11279011
11. Plat (Tissue-type plasminogen activator): listed by Baccin 2020, Cain 2020, CellTalkDB, ConnectomeDB2025, LIANA mouse consensus, NicheNet v1, Skelly 2018; inferred from the human pair; secreted ligand; curators' verdict: incorrect; PMID 26272917, 1502153, 11560943, 10632583
12. Plau (Urokinase-type plasminogen activator): listed by Baccin 2020, Cain 2020, CellTalkDB, ConnectomeDB2025, LIANA mouse consensus, NicheNet v1, Skelly 2018; secreted ligand; curators' verdict: incorrect; PMID 11560943, 10896774, 8490961
13. Serpine1 (Plasminogen activator inhibitor 1): listed by Baccin 2020, Cain 2020, CellTalkDB, ConnectomeDB2025, LIANA mouse consensus, NicheNet v1, Skelly 2018; inferred from the human pair; ecm ligand; curators' verdict: correct; PMID 25694133, 29930084, 10896774, 15001579, 31792055, 8626514
14. Thbs1 (Thrombospondin-1): listed by Baccin 2020, Cain 2020, CellTalkDB, ConnectomeDB2025, LIANA mouse consensus, NicheNet v1, Skelly 2018; inferred from the human pair; predicted; ecm ligand; curators' verdict: correct; PMID 9045712, 14991768, 7775583
15. A2m (Alpha-2-macroglobulin-P): listed by Baccin 2020, Cain 2020, ConnectomeDB2025, LIANA mouse consensus, NicheNet v1, Skelly 2018; inferred from the human pair; secreted ligand; curators' verdict: correct; PMID 10652313, 12194978, 1702392
16. Lipc (Hepatic triacylglycerol lipase): listed by Baccin 2020, Cain 2020, CellTalkDB, ConnectomeDB2025, LIANA mouse consensus, Skelly 2018; inferred from the human pair; ecm ligand; curators' verdict: correct; PMID 9716487, 8725146, 7721852
17. Ltf (Lactotransferrin): listed by Baccin 2020, Cain 2020, ConnectomeDB2025, LIANA mouse consensus, NicheNet v1, Skelly 2018; inferred from the human pair; secreted ligand; curators' verdict: correct; PMID 1464627, 15178744
18. Psap (Prosaposin): listed by Baccin 2020, CellTalkDB, ConnectomeDB2025, LIANA mouse consensus, NicheNet v1, Skelly 2018; inferred from the human pair; secreted ligand; curators' verdict: correct; PMID 9707421
19. Serpinc1 (Antithrombin-III): listed by Baccin 2020, Cain 2020, ConnectomeDB2025, LIANA mouse consensus, NicheNet v1, Skelly 2018; inferred from the human pair; secreted ligand; curators' verdict: not expressed; PMID 8626456, 14596620
20. Serpine2 (Glia-derived nexin): listed by Baccin 2020, Cain 2020, ConnectomeDB2025, LIANA mouse consensus, NicheNet v1, Skelly 2018; inferred from the human pair; ecm ligand; curators' verdict: correct; PMID 14596620
21. Serping1 (Plasma protease C1 inhibitor): listed by Baccin 2020, Cain 2020, ConnectomeDB2025, LIANA mouse consensus, NicheNet v1, Skelly 2018; inferred from the human pair; ecm ligand; curators' verdict: correct; PMID 9388254
22. Tfpi (Tissue factor pathway inhibitor): listed by Baccin 2020, Cain 2020, ConnectomeDB2025, LIANA mouse consensus, NicheNet v1, Skelly 2018; inferred from the human pair; secreted ligand; curators' verdict: correct; PMID 8824219
23. C1qb (Complement C1q subcomponent subunit B): listed by Baccin 2020, Cain 2020, ConnectomeDB2025, LIANA mouse consensus, Skelly 2018; inferred from the human pair; secreted ligand; curators' verdict: not expressed; PMID 11560994
24. Hsp90b1 (Endoplasmin): listed by Cain 2020, CellTalkDB, ConnectomeDB2025, LIANA mouse consensus, NicheNet v1; PMID 28056051, 11248808, 11290339
25. Lpl (Lipoprotein lipase): listed by Baccin 2020, Cain 2020, ConnectomeDB2025, LIANA mouse consensus, Skelly 2018; inferred from the human pair; ecm ligand; curators' verdict: correct; PMID 1281473, 7510694, 7989348
26. Lrpap1 (Alpha-2-macroglobulin receptor-associated protein): listed by Cain 2020, ConnectomeDB2025, LIANA mouse consensus, NicheNet v1, Skelly 2018; inferred from the human pair; PMID 1374383, 1718973
27. Wnt3a (Protein Wnt-3a): listed by Baccin 2020, Cain 2020, LIANA mouse consensus, NicheNet v1, Skelly 2018; predicted; secreted ligand; curators' verdict: not expressed; PMID 14739301
28. C4bp: listed by Baccin 2020, Cain 2020, ConnectomeDB2025, Skelly 2018; inferred from the human pair; secreted ligand; curators' verdict: not expressed; PMID 11705989
29. Ccn2 (CCN family member 2): listed by Cain 2020, CellTalkDB, ConnectomeDB2025, Skelly 2018; inferred from the human pair; PMID 27098435, 16690029, 22454511, 14585398
30. Serpina1a (Alpha-1-antitrypsin 1-1): listed by Baccin 2020, Cain 2020, LIANA mouse consensus, NicheNet v1; ecm ligand; curators' verdict: correct
31. Apob (Apolipoprotein B-100): listed by CellTalkDB, LIANA mouse consensus, NicheNet v1; predicted; PMID 31077676
32. Hpx (Hemopexin): listed by CellTalkDB, ConnectomeDB2025, LIANA mouse consensus; inferred from the human pair; PMID 31078524, 15947085
33. Pf4 (Platelet factor 4): listed by CellTalkDB, ConnectomeDB2025, LIANA mouse consensus; PMID 20806113, 19605848
34. Timp1 (Metalloproteinase inhibitor 1): listed by CellTalkDB, ConnectomeDB2025, NicheNet v1; predicted; PMID 28710453, 25075518, 11279011, 32702237
35. Vwf (von Willebrand factor): listed by CellTalkDB, ConnectomeDB2025, LIANA mouse consensus; inferred from the human pair; PMID 22234691
36. Agrn (Agrin): listed by LIANA mouse consensus, NicheNet v1; predicted
37. Apoa1 (Apolipoprotein A-I): listed by LIANA mouse consensus, NicheNet v1; predicted
38. Apoc3 (Apolipoprotein C-III): listed by CellTalkDB, ConnectomeDB2025; PMID 27400128
39. Ctgf: listed by Baccin 2020, NicheNet v1; predicted; GrowthFactor; secreted ligand; curators' verdict: correct; PMID 14585398
40. Fcnb: listed by Cain 2020, Skelly 2018
41. Hsp90aa1 (Heat shock protein HSP 90-alpha): listed by CellTalkDB, ConnectomeDB2025; PMID 30061663, 11290339, 31273033
42. Hspg2 (Basement membrane-specific heparan sulfate proteoglycan core protein): listed by LIANA mouse consensus, NicheNet v1; predicted
43. Mbl2 (Mannose-binding protein C): listed by ConnectomeDB2025, LIANA mouse consensus; inferred from the human pair; PMID 11560994, 21054788
44. Pcsk9 (Proprotein convertase subtilisin/kexin type 9): listed by CellTalkDB, LIANA mouse consensus; PMID 23675525
45. Adam10 (Disintegrin and metalloproteinase domain-containing protein 10): listed by CellTalkDB; PMID 27503326
46. Adamts1 (A disintegrin and metalloproteinase with thrombospondin motifs 1): listed by ConnectomeDB2025; inferred from the human pair; PMID 36028175
47. Apoa2 (Apolipoprotein A-II): listed by LIANA mouse consensus
48. Apoa4 (Apolipoprotein A-IV): listed by LIANA mouse consensus
49. Apoc2 (Apolipoprotein C-II): listed by LIANA mouse consensus
50. C1qa (Complement C1q subcomponent subunit A): listed by ConnectomeDB2025; inferred from the human pair; PMID 11560994
51. Ccn1 (CCN family member 1): listed by ConnectomeDB2025; inferred from the human pair; PMID 22363611
52. Cemip (Cell migration-inducing and hyaluronan-binding protein): listed by ConnectomeDB2025; inferred from the human pair; PMID 36028175
53. Clstn1 (Calsyntenin-1): listed by NicheNet v1; predicted
54. Ctsd (Cathepsin D): listed by CellTalkDB; PMID 25786328
55. Ctsg (Cathepsin G): listed by NicheNet v1; predicted
56. F2 (Prothrombin): listed by NicheNet v1; predicted
57. Gpc3 (Glypican-3): listed by LIANA mouse consensus
58. Heme: listed by MEBOCOST; metabolite transporter
59. Hgfac (Hepatocyte growth factor activator serine protease): listed by ConnectomeDB2025; inferred from the human pair; PMID 36028175
60. Hmgb1 (High mobility group protein B1): listed by ConnectomeDB2025; inferred from the human pair; PMID 36028175
61. Hmgb2 (High mobility group protein B2): listed by ConnectomeDB2025; inferred from the human pair; PMID 36028175
62. Hspa1a (Heat shock 70 kDa protein 1A): listed by ConnectomeDB2025; PMID 11290339
63. Hspa1b (Heat shock 70 kDa protein 1B): listed by CellTalkDB; PMID 27925208
64. Hspa4 (Heat shock 70 kDa protein 4): listed by ConnectomeDB2025; PMID 27925208
65. Igfbp7 (Insulin-like growth factor-binding protein 7): listed by ConnectomeDB2025; inferred from the human pair; PMID 36028175
66. Jag1 (Protein jagged-1): listed by NicheNet v1; predicted
67. Lif (Leukemia inhibitory factor): listed by ConnectomeDB2025; inferred from the human pair; PMID 36028175
68. Mmp1a (Interstitial collagenase A): listed by ConnectomeDB2025; inferred from the human pair; PMID 32694578, 32702237
69. Mtch1 (Mitochondrial carrier homolog 1): listed by Cain 2020
70. Plaur (Urokinase plasminogen activator surface receptor): listed by ConnectomeDB2025; inferred from the human pair; PMID 10896774
71. Serpina1b (Alpha-1-antitrypsin 1-2): listed by LIANA mouse consensus
72. Serpina1c (Alpha-1-antitrypsin 1-3): listed by LIANA mouse consensus
73. Serpina1d (Alpha-1-antitrypsin 1-4): listed by LIANA mouse consensus
74. Serpina1e (Alpha-1-antitrypsin 1-5): listed by LIANA mouse consensus
75. Serpind1 (Heparin cofactor 2): listed by ConnectomeDB2025; inferred from the human pair; PMID 8626456
76. Sftpa1 (Pulmonary surfactant-associated protein A): listed by ConnectomeDB2025; inferred from the human pair; PMID 14531999
77. Sftpd (Pulmonary surfactant-associated protein D): listed by ConnectomeDB2025; inferred from the human pair; PMID 14531999
78. Slit2 (Slit homolog 2 protein): listed by ConnectomeDB2025; inferred from the human pair; PMID 36028175
79. Sparc (SPARC): listed by ConnectomeDB2025; inferred from the human pair; PMID 36028175
80. Thbs2 (Thrombospondin-2): listed by NicheNet v1; predicted
81. Thbs4 (Thrombospondin-4): listed by NicheNet v1; predicted
82. Timp3 (Metalloproteinase inhibitor 3): listed by ConnectomeDB2025; inferred from the human pair; PMID 32694578
83. Tnfaip6 (Tumor necrosis factor-inducible gene 6 protein): listed by ConnectomeDB2025; inferred from the human pair; PMID 36028175
84. Wnt3 (Proto-oncogene Wnt-3): listed by NicheNet v1; predicted